Pathway: L-tryptophan biosynthesis
Organism: Shewanella halifaxensis (strain HAW-EB4)

Class: Amino-acid biosynthesis

Sub-pathway: L-tryptophan from chorismate
Step 5 of 5: Tryptophan synthase beta chain, gene trpB (Shal_1654), UniProt B0TP63, EC 4.2.1.20
  (1S,2R)-1-C-(indol-3-yl)glycerol 3-phosphate + L-serine = D-glyceraldehyde 3-phosphate + L-tryptophan + H2O [RHEA:10532]
  Cofactors: pyridoxal 5'-phosphate
  Evidence for the pathway: by sequence model
